Type: protein
Organism: Homo sapiens

Targets:
- [this protein] up-regulates the activity of RB1 by dephosphorylation at Ser807, Ser811. PMID 15051889
- [this protein] up-regulates the activity of SMAD3 by dephosphorylation at Ser213, Ser208, Ser204. PMID 17035229
- [this protein] down-regulates the activity of SMAD1 by dephosphorylation at Ser206, Ser195, Ser187, Ser214. PMID 17085434
- [this protein] down-regulates the activity of SMAD2 by dephosphorylation at Ser245, Ser250, Thr220, Ser255. PMID 17035229

Regulator: CTDSPL
Identifier: O15194
Protein name: CTD small phosphatase-like protein